Organism: Mus musculus

Ligands in cell-cell communication lists:
1. Il17a (Interleukin-17A): listed by Baccin 2020, Cain 2020, CellTalkDB, ConnectomeDB2025, NicheNet v1, OmniPath ligrecextra, Skelly 2018, Yuzwa 2016; inferred from the human pair; stimulation; Interleukin; secreted ligand; curators' verdict: not expressed; PMID 17911633, 18684971, 19838198, 36260993, 35863378
2. Il17f (Interleukin-17F): listed by CellTalkDB, ConnectomeDB2025, NicheNet v1, OmniPath ligrecextra, Yuzwa 2016; inferred from the human pair; stimulation; PMID 26521930, 18684971, 19838198, 32187518, 28827714, 17911633
3. Fn1 (Fibronectin): listed by Cain 2020, LIANA mouse consensus, OmniPath ligrecextra, Skelly 2018; PMID 32196115
4. A0A0R4J0P4: listed by OmniPath ligrecextra

Receptor: Il17rc
Protein name: Interleukin-17 receptor C